Kpna7 (MGI:MGI:2141165)
GO-CAM causal activity model. Organism: Mus musculus.

Annotated activities:
- Kpna7 acts causally upstream of or within blastocyst development [PMID 20699224]
- Kpna7 acts causally upstream of or within positive regulation of gene expression (occurs in 2-cell stage embryo; input Piwil2) [PMID 20699224]
- Kpna7 acts causally upstream of or within positive regulation of gene expression (occurs in 2-cell stage embryo; input Dppa2) [PMID 20699224]
- Kpna7 acts causally upstream of or within epigenetic regulation of gene expression (occurs in 2-cell stage embryo) [PMID 20699224]
- Kpna7 acts causally upstream of or within positive regulation of gene expression (occurs in 2-cell stage embryo; input Dppa4) [PMID 20699224]
- Kpna7 acts causally upstream of or within negative regulation of gene expression (occurs in 2-cell stage embryo; input Hdac3) [PMID 20699224]
- Kpna7 has protein binding; input Kpnb1 [PMID 20699224]
Other statements:
- Kpna7 (located in nucleus (part of 2-cell stage embryo)) [PMID 20699224]
- Kpna7 (located in nucleus (part of animal zygote)) [PMID 20699224]
- Kpna7 (located in nucleus (part of oocyte)) [PMID 20699224]
- Kpna7 (located in spindle (part of secondary oocyte)) [PMID 20699224]